Caption: Schematic representation of the different RTN-1C-induced signaling pathways. Modulation of RTN-1C expression triggers the ER stress pathway and the regulation of different proteins (green ovals) at different levels (blue boxes). These events affect cellular processes (red boxes) which are at the basis of several human pathological settings (grey boxes).
Paper: Reticulon Protein-1C: A New Hope in the Treatment of Different Neuronal Diseases. Federica Di Sano, et al. Int J Cell Biol. 2012;2012:651805. PMC3368183, F2
Pathway figure: Schematic representation of the different RTN-1C-induced signaling pathways
